Signed pathway graph from BioCarta. Organism: Homo sapiens.

NT transporter activates or gives rise to (+) NT (neurotransmitter)
GPCR is released or formed from NT/GPCR (cytoplasm)
GPCR activates or gives rise to (+) GPCR
GPCR promotes (+) degradation (process)
NT (neurotransmitter) is released or formed from NT/GPCR (cytoplasm)
NT (neurotransmitter) activates or gives rise to (+) NT (neurotransmitter)
NT (neurotransmitter) promotes (+) degradation (process)
NT/GPCR/g-alpha/g-beta/g-gamma is a complex of GPCR/g-alpha-s/g-beta/g-gamma, NT (neurotransmitter)
NT/GPCR is a complex of PKC, GRK4, ARRB1, PKA, NT/GPCR/g-alpha/g-beta/g-gamma
NT/GPCR activates or gives rise to (+) NT/GPCR (cytoplasm)
g-alpha/g-beta/g-gamma is a complex of NT/GPCR/g-alpha/g-beta/g-gamma
GPCR/g-alpha-s/g-beta/g-gamma is a complex of GPCR, g-alpha/g-beta/g-gamma

Genes (3): ARRB1, GRK4, PRRT2

Pathway: attenuation of gpcr signaling